Reaction: petiveriin (MNXM20399) + H2O (WATER) = pyruvate (MNXM23) + NH4(+) (MNXM729302) + phenylmethanesulfenate (MNXM7644)
Mass and charge balanced.
Compounds:
- petiveriin (MNXM20399; metacycM:CPD-12486), C10H13NO3S, charge 0, SMILES [NH3+][C@@H](CS(=O)CC1=CC=CC=C1)C(=O)[O-]
- H2O (WATER; mnx:WATER), H2O, charge 0, SMILES [H]O[H]
- pyruvate (MNXM23; chebi:15361), C3H3O3, charge -1, SMILES CC(=O)C(=O)[O-]
- NH4(+) (MNXM729302; chebi:28938), H4N, charge 1, SMILES [H][N+]([H])([H])[H]
- phenylmethanesulfenate (MNXM7644; metacycM:CPD-12491), C7H8OS, charge 0, SMILES OSCC1=CC=CC=C1

The same reaction in each source database:
- ModelSEED: H2O + S-benzyl-L-cysteine sulfoxide = NH3 + Pyruvate + PMSA

Names: RXN-11524.c

Source identifiers: ModelSEED rxn21911
MetaNetX MNXR176069
